Organism: Saccharomyces cerevisiae S288C
Source: YeastPathways SGD 22.5

Reaction steps:
1. L-aspartate + IMP + GTP => 2 H+ + adenylo-succinate + phosphate + GDP (EC 6.3.4.4)
   enzyme: adenylosuccinate synthetase, encoded by ADE12 (YNL220W); cofactors: Mg2+; inhibited by ATP, GMP (competitive), chloride, Zn2+, ADP, hydroxylamine (competitive), GDP (competitive), Mn2+, AMP; evidence: experimental. Note: Adenylosuccinate synthetase catalyzes the first reaction in the synthesis of AMP [PMID 9668204, 10417315].
2. adenylo-succinate => fumarate + AMP (EC 4.3.2.2)
   enzyme: adenylosuccinate lyase, encoded by ADE13 (YLR359W); evidence: experimental
3. AMP + ATP <=> 2 ADP (EC 2.7.4.3)
   enzyme: bifunctional uridylate/adenylate kinase, encoded by URA6 (YKL024C)
   enzyme: AMP kinase, encoded by ADK1 (YDR226W); cofactors: Mg2+; Km ADP 270 µM, ATP 54 µM, AMP 58 µM; evidence: experimental, PMID 3004985, 2848829
4. ADP + a reduced thioredoxin => dADP + an oxidized thioredoxin + H2O (EC 1.17.4.1)
   enzyme: ADP reductase, encoded by RNR2 (YJL026W) + RNR4 (YGR180C) + RNR1 (YER070W); evidence: experimental, PMID 10716984
5. dADP + ATP => dATP + ADP (EC 2.7.4.6)
   enzyme: dADP kinase, encoded by YNK1 (YKL067W); evidence: experimental, PMID 1659321
6. formate + ATP + H+ => CO2 + dATP + H2O (EC 1.1.98.6)

Genes (13): ADE12, ADE13, URA6, ADK1, RNR2, RNR4, RNR1, YNK1, ADK2, RNR3, TRX1, TRX2, TRX3

Pathway name: superpathway of adenosine nucleotides de novo biosynthesis II

Identifier: PWY-6126-1
Pathway class: Purine Nucleotide De Novo Biosynthesis
Part of: superpathway of purine nucleotides de novo biosynthesis II
Sub-pathways: adenosine deoxyribonucleotides de novo biosynthesis II; adenosine ribonucleotides de novo biosynthesis
Linked pathways: L-aspartate -> L-aspartate biosynthesis; IMP -> Inosine-5'-phosphate Biosynthesis
